Pathway figure: Outline of the microRNA biogenesis pathway in humans, and how plants utilise RdRPs to amplify these
Paper: The emerging role of RNAs in DNA damage repair. Ben R Hawley, et al. Cell Death Differ. 2017 Apr;24(4):580-587. PMC5384027, Figure 2
Automatic matches of the figure's words to Homo sapiens gene names (unchecked): DROSHA, FBXW7, DICER1

Caption: Outline of the microRNA biogenesis pathway in humans, and how plants utilise RdRPs to amplify these. The miRNA gene is transcribed by RNA polymerase II and typically capped and polyadenylated. This primary miRNA (pri-miRNA) contains the hairpin structure that is recognised and cleaved by Drosha, as part of the Microprocessor complex. The stem loop is then further trimmed by Dicer forming the pre-miRNA. In the canonical miRNA pathway, a single strand of the small RNA duplex is loaded into an Argonaute protein (Ago), which leads to repression of target transcripts. In plants, a dsRNA precursor is cleaved by Dicer into small dsRNA (green box). There exist multiple amplification pathways; broadly, an RdRP can synthesise a complementary strand by elongating a small RNA bound to its target RNA. Plant Dicer proteins can then cleave this newly generated dsRNA. to produce many secondary siRNAs that can repress target transcripts via Ago, or begin another cycle of small RNA amplification
